A pathway curated in 18 organisms.

Members:
- Steroid 17-alpha-hydroxylase/17,20 lyase (EC 1.14.14.19, 1.14.14.32), 18 proteins: a C21-steroid + reduced [NADPH--hemoprotein reductase] + O2 = a 17alpha-hydroxy-C21-steroid + oxidized [NADPH--hemoprotein reductase] + H2O + H(+); progesterone + reduced [NADPH--hemoprotein reductase] + O2 = 17alpha-hydroxyprogesterone + oxidized [NADPH--hemoprotein reductase] + H2O + H(+); pregnenolone + reduced [NADPH--hemoprotein reductase] + O2 = 17alpha-hydroxypregnenolone + oxidized [NADPH--hemoprotein reductase] + H2O + H(+); 17alpha-hydroxyprogesterone + reduced [NADPH--hemoprotein reductase] + O2 = androst-4-ene-3,17-dione + acetate + oxidized [NADPH--hemoprotein reductase] + H2O + 2 H(+); 17alpha-hydroxyprogesterone + reduced [NADPH--hemoprotein reductase] + O2 = 16alpha,17alpha-dihydroxyprogesterone + oxidized [NADPH--hemoprotein reductase] + H2O + H(+); 16alpha,17alpha-dihydroxyprogesterone + reduced [NADPH--hemoprotein reductase] + O2 = 6beta,16alpha,17alpha-trihydroxyprogesterone + oxidized [NADPH--hemoprotein reductase] + H2O + H(+); 17alpha-hydroxypregnenolone + reduced [NADPH--hemoprotein reductase] + O2 = 3beta-hydroxyandrost-5-en-17-one + acetate + oxidized [NADPH--hemoprotein reductase] + H2O + 2 H(+); 16alpha,17alpha-dihydroxypregnenolone + reduced [NADPH--hemoprotein reductase] + O2 = 3beta,16alpha-dihydroxy-androst-5-en-17-one + acetate + oxidized [NADPH--hemoprotein reductase] + H2O + 2 H(+); 3beta-hydroxyandrost-5-en-17-one + reduced [NADPH--hemoprotein reductase] + O2 = 3beta,16alpha-dihydroxy-androst-5-en-17-one + oxidized [NADPH--hemoprotein reductase] + H2O + H(+); androst-4-ene-3,17-dione + reduced [NADPH--hemoprotein reductase] + O2 = 16alpha-hydroxyandrost-4-ene-3,17-dione + oxidized [NADPH--hemoprotein reductase] + H2O + H(+)
- Cytochrome P450 11B1, mitochondrial (EC 1.14.15.4), 5 proteins: a steroid + 2 reduced [adrenodoxin] + O2 + 2 H(+) = an 11beta-hydroxysteroid + 2 oxidized [adrenodoxin] + H2O; 11-deoxycortisol + 2 reduced [adrenodoxin] + O2 + 2 H(+) = cortisol + 2 oxidized [adrenodoxin] + H2O; 21-hydroxyprogesterone + 2 reduced [adrenodoxin] + O2 + 2 H(+) = corticosterone + 2 oxidized [adrenodoxin] + H2O; 21-hydroxyprogesterone + 2 reduced [adrenodoxin] + O2 + 2 H(+) = 18-hydroxy-11-deoxycorticosterone + 2 oxidized [adrenodoxin] + H2O; 21-hydroxyprogesterone + 2 reduced [adrenodoxin] + O2 + 2 H(+) = 19-hydroxy-11-deoxycorticosterone + 2 oxidized [adrenodoxin] + H2O; cortisol + 2 reduced [adrenodoxin] + O2 + 2 H(+) = 18-hydroxycortisol + 2 oxidized [adrenodoxin] + H2O; 11-deoxycortisol + 2 reduced [adrenodoxin] + O2 + 2 H(+) = 18-hydroxy-11-deoxycortisol + 2 oxidized [adrenodoxin] + H2O; androst-4-ene-3,17-dione + 2 reduced [adrenodoxin] + O2 + 2 H(+) = 11beta-hydroxyandrost-4-ene-3,17-dione + 2 oxidized [adrenodoxin] + H2O; testosterone + 2 reduced [adrenodoxin] + O2 + 2 H(+) = 11beta,17beta-dihydroxyandrost-4-ene-3-one + 2 oxidized [adrenodoxin] + H2O
- Cytochrome P450 11B1, mitochondrial (EC 1.14.15.4, 1.14.15.5), 3 proteins: a steroid + 2 reduced [adrenodoxin] + O2 + 2 H(+) = an 11beta-hydroxysteroid + 2 oxidized [adrenodoxin] + H2O; 11-deoxycortisol + 2 reduced [adrenodoxin] + O2 + 2 H(+) = cortisol + 2 oxidized [adrenodoxin] + H2O; 21-hydroxyprogesterone + 2 reduced [adrenodoxin] + O2 + 2 H(+) = corticosterone + 2 oxidized [adrenodoxin] + H2O; corticosterone + 2 reduced [adrenodoxin] + O2 + 2 H(+) = 18-hydroxycorticosterone + 2 oxidized [adrenodoxin] + H2O; 18-hydroxycorticosterone + 2 reduced [adrenodoxin] + O2 + 2 H(+) = aldosterone + 2 oxidized [adrenodoxin] + 2 H2O; 21-hydroxyprogesterone + 2 reduced [adrenodoxin] + O2 + 2 H(+) = 19-hydroxy-11-deoxycorticosterone + 2 oxidized [adrenodoxin] + H2O; 19-hydroxy-11-deoxycorticosterone + 2 reduced [adrenodoxin] + O2 + 2 H(+) = 19-oxo-11-deoxycorticosterone + 2 oxidized [adrenodoxin] + 2 H2O

Pathway: glucocorticoid biosynthesis (steroid biosynthesis).
